Reaction: Copalyl diphosphate <-> Diphosphate + Neoabietadiene (SABIO-RK)
Pathways: Biosynthesis of secondary metabolites; Diterpenoid biosynthesis
KEGG Reaction: R06303